fluorene
Mus musculus, Comparative Toxicogenomics Database, MeSH C041509

Fluorene results in increased activity of protein:
- Cyp1a2 (PMID 8001243)

Fluorene results in decreased expression of protein:
- Gja1 (PMID 30668803)

Fluorene results in decreased localization of protein:
- Gja1 (PMID 30668803)

Interactions in context:
- [acenaphthylene co-treated with acenaphthene co-treated with dibenzofuran co-treated with fluorene co-treated with phenanthrene co-treated with anthracene] results in increased expression of CYP1A2 mRNA (PMID 7750161)

Effects on cell and tissue processes:
- 2-(2-amino-3-methoxyphenyl)-4H-1-benzopyran-4-one inhibits the reaction [fluorene results in decreased gap junction channel activity], in Leydig Cells (PMID 30668803)
- calphostin C inhibits the reaction [fluorene results in decreased gap junction channel activity], in Leydig Cells (PMID 30668803)
- fluorene results in decreased gap junction channel activity, in Leydig Cells (PMID 30668803)
- tricyclodecane-9-yl-xanthogenate inhibits the reaction [fluorene results in decreased gap junction channel activity], in Leydig Cells (PMID 30668803)
